# Adenosyl cobinamide + GTP <=> Adenosyl cobinamide phosphate + GDP
KEGG reaction R06558

## Equation
Adenosyl cobinamide + GTP <=> Adenosyl cobinamide phosphate + GDP

## Compounds
- GDP (C00035, C10H15N5O11P2)
- GTP (C00044, C10H16N5O14P3)
- Adenosyl cobinamide (C06508, C58H84CoN16O11)
- Adenosyl cobinamide phosphate (C06509, C58H85CoN16O14P)

## Substrate-product pairs
- GDP / GTP (RC00002)
- Adenosyl cobinamide / Adenosyl cobinamide phosphate (RC00428)

## Pathways
- Porphyrin metabolism (map00860)
- Metabolic pathways (map01100)
- Biosynthesis of cofactors (map01240)

## Modules
- Cobalamin biosynthesis, cobyrinate a,c-diamide => cobalamin (M00122)

## Enzymes
- adenosylcobinamide kinase (EC 2.7.1.156)

## Orthologs
- adenosylcobinamide kinase / adenosylcobinamide-phosphate guanylyltransferase (cobP, cobU, K02231): E. coli cobU

## Cross-references
- RHEA: 15768
